Reactions of EC class 1.12.99 outside named pathways (BKMS-react)

- hydrogenase (acceptor) (EC 1.12.99.6): H2 = H+ + e-
   note: a part of multi-step reaction (see R05185, R00002+R00067+R00153+R02802+R04782); natural substrates
   ids: KEGG R00067; SABIO-RK 654; BRENDA BS373390
- hydrogenase (acceptor) (EC 1.12.99.6): H2 + NADPH = NADP + H+
   note: natural substrates
   ids: BRENDA BS440264